Methylglyoxal degradation in Xanthomonas oryzae pv. oryzae (strain MAFF 311018)

Class: Secondary metabolite metabolism

Sub-pathway: (R)-lactate from methylglyoxal
Step 2 of 2: Hydroxyacylglutathione hydrolase, gene gloB (XOO0938), UniProt Q2P6Y4, EC 3.1.2.6
  an S-(2-hydroxyacyl)glutathione + H2O = a 2-hydroxy carboxylate + glutathione + H(+) [RHEA:21864]
  Cofactors: Zn(2+)
  Evidence for the pathway: by sequence model
